A mathematical model (Mammalia)

Compartments: phagosome (size 1) GO:0032009; cytoplasm (size 10) GO:0005737

Species
- H2O2 [phagosome]: symbol H2O2_p; initial 0; CHEBI:16240; KEGG C00027
- Ferric peroxidase: symbol per3_p; in phagosome; initial 300; InterPro IPR000823
- compound I: symbol coI_p; in phagosome; initial 0; InterPro IPR000823
- Melatonin [phagosome]: symbol MLTH_p; initial 300; CHEBI:16796; KEGG C01598
- compound II: symbol coII_p; in phagosome; initial 0; InterPro IPR000823
- Melatonin free radical [phagosome]: symbol MLT_p; initial 0; CHEBI:16796; KEGG C01598
- Superoxide [phagosome]: symbol O2minus_p; initial 0; CHEBI:18421; KEGG C00704
- Hydrogen [phagosome]: symbol H_p; initial 0; CHEBI:18276; KEGG C00282
- Oxygen [phagosome]: symbol O2_p; initial 0; CHEBI:15379; KEGG C00007
- NADPH: symbol NADPH_c; in cytoplasm; initial 0; CHEBI:16474; KEGG C00005
- Oxygen [cytoplasm]: symbol O2_c; initial 0; CHEBI:15379; KEGG C00007
- NADP [cytoplasm]: symbol NADPplus_c; initial 0; CHEBI:18009; KEGG C00006
- H2O2 [cytoplasm]: symbol H2O2_c; initial 0; CHEBI:16240; KEGG C00027
- NADP [cytoplasm]: symbol NADP_c; initial 0; CHEBI:18009; KEGG C00006
- Superoxide [cytoplasm]: symbol O2minus_c; initial 0; CHEBI:18421; KEGG C00704
- Hydrogen [cytoplasm]: symbol H_c; initial 0; CHEBI:18276; KEGG C00282
- Melatonin free radical [cytoplasm]: symbol MLT_c; initial 0; CHEBI:16796; KEGG C01598
- Melatonin [cytoplasm]: symbol MLTH_c; initial 300; CHEBI:16796; KEGG C01598
- compound III: symbol coIII_p; in phagosome; initial 0; InterPro IPR000823
- NADP2: symbol NADP2_c; in cytoplasm; initial 0; CHEBI:18009; KEGG C00006

Reactions
1. Myeloperoxidase reaction: Ferric peroxidase + H2O2 [phagosome] => compound I
   rate = phagosome * (k1 * H2O2_p * per3_p - kminus1 * coI_p)
2. Melatonin-compound I reaction: Melatonin [phagosome] + compound I => Melatonin free radical [phagosome] + compound II
   rate = phagosome * k2 * coI_p * MLTH_p
3. Melatonin-compound II reaction: Melatonin [phagosome] + compound II => Melatonin free radical [phagosome] + Ferric peroxidase
   rate = phagosome * k3 * coII_p * MLTH_p
4. compound III formation: Superoxide [phagosome] + Ferric peroxidase => compound III
   rate = phagosome * k4 * per3_p * O2minus_p
5. H2O2 formation: 2 Superoxide [phagosome] + 2 Hydrogen [phagosome] => Oxygen [phagosome] + H2O2 [phagosome]
   rate = phagosome * k5 * O2minus_p^2
   EC 1.15.1.1, KEGG R00275
6. compound III-superoxide reaction: Superoxide [phagosome] + compound III => Oxygen [phagosome] + compound I
   rate = phagosome * k6 * coIII_p * O2minus_p
7. NADPH autooxidation: Oxygen [cytoplasm] + NADPH => H2O2 [cytoplasm] + NADP [cytoplasm] (NADPplus_c)
   rate = cytoplasm * k7 * NADPH_c * O2_c
   KEGG R07172, EC 1.6.3.1
8. NADP radical-Oxygen reaction: Oxygen [cytoplasm] + NADP [cytoplasm] (NADP_c) => Superoxide [cytoplasm] + NADP [cytoplasm] (NADPplus_c)
   rate = cytoplasm * k8 * NADP_c * O2_c
9. H2O2 formation: 2 Superoxide [cytoplasm] + 2 Hydrogen [cytoplasm] => Oxygen [cytoplasm] + H2O2 [cytoplasm]
   rate = cytoplasm * k9 * O2minus_c^2
   EC 1.15.1.1, KEGG R00275
10. NADP free radical formation: NADPH + Melatonin free radical [cytoplasm] => NADP [cytoplasm] (NADP_c) + Melatonin [cytoplasm]
   rate = cytoplasm * k10 * MLT_c * NADPH_c
11. NADP dimer formation: 2 NADP [cytoplasm] (NADP_c) => NADP2
   rate = cytoplasm * k11 * NADP_c^2
12. NADPH synthesis: (nothing) => NADPH
   rate = cytoplasm * k12
13. Oxygen diffusion: (nothing) => Oxygen [cytoplasm]
   rate = cytoplasm * k13
14. Oxygen diffusion: Oxygen [cytoplasm] => (nothing)
   rate = cytoplasm * kminus13 * O2_c
15. Oxygen diffusion- phagosome/cytoplasm: Oxygen [phagosome] => Oxygen [cytoplasm]
   rate = phagosome * (k14 * O2_p - k14 * O2_c)
16. H2O2 diffusion phagosome/cytoplasm: H2O2 [phagosome] => H2O2 [cytoplasm]
   rate = phagosome * (k15 * H2O2_p - k15 * H2O2_c)
17. Melatonin  diffusion phagosome/cytoplasm: Melatonin [phagosome] => Melatonin [cytoplasm]
   rate = phagosome * (k16 * MLTH_p - k16 * MLTH_c)
18. Melatonin free radical  diffusion phagosome/cytoplasm: Melatonin free radical [phagosome] => Melatonin free radical [cytoplasm]
   rate = phagosome * (k17 * MLT_p - k17 * MLT_c)
19. Superoxide  diffusion phagosome/cytoplasm: Superoxide [phagosome] => Superoxide [cytoplasm]
   rate = phagosome * (k18 * O2minus_p - k18 * O2minus_c)
20. NADPH oxidase activity: 2 Oxygen [phagosome] + NADPH => 2 Superoxide [phagosome] + NADP [cytoplasm] (NADPplus_c)
   rate = phagosome * V * NADPH_c / Knadph * (1 + NADPH_c / Knadph) * O2_p / ((L + (1 + NADPH_c / Knadph)^2) * (Ko + O2_p))

Parameters
Knadph = 60; k1 = 50; kminus1 = 58; k2 = 10; k3 = 0.004; k4 = 20; k5 = 10; k6 = 0.1; k7 = 1e-06; k8 = 50; k9 = 500; k10 = 10
k11 = 60; k12 = 25; k13 = 12.5; kminus13 = 0.045; k14 = 30; k15 = 30; k16 = 10; k17 = 10; k18 = 2; V = 288; L = 550; Ko = 1.5

This is Olsen2003_neutrophil_oscillatory_metabolism (BioModels BIOMD0000000143).

Organism: Mammalia
Publication: PMID 12524266, doi:10.1021/j100023a001
Annotated as: GO:0030186, GO:0016692

Olsen2003_neutrophil_oscillatory_metabolism
This model is described in the article:
A model of the oscillatory metabolism of activated neutrophils.
Olsen LF, Kummer U, Kindzelskii AL, Petty HR.
Biophys. J. 2003 Jan; 84(1): 69-81
Abstract:
We present a two-compartment model to explain the oscillatory behavior observed experimentally in activated neutrophils. Our model is based mainly on the peroxidase-oxidase reaction catalyzed by myeloperoxidase with melatonin as a cofactor and NADPH oxidase, a major protein in the phagosome membrane of the leukocyte. The model predicts that after activation of a neutrophil, an increase in the activity of the hexose monophosphate shunt and the delivery of myeloperoxidase into the phagosome results in oscillations in oxygen and NAD(P)H concentration. The period of oscillation changes from >200 s to 10-30 s. The model is consistent with previously reported oscillations in cell metabolism and oxidant production. Key features and predictions of the model were confirmed experimentally. The requirement of the hexose monophosphate pathway for 10 s oscillations was verified using 6-aminonicotinamide and dexamethasone, which are inhibitors of glucose-6-phosphate dehydrogenase. The role of the NADPH oxidase in promoting oscillations was confirmed by dose-response studies of the effect of diphenylene iodonium, an inhibitor of the NADPH oxidase. Moreover, the model predicted an increase in the amplitude of NADPH oscillations in the presence of melatonin, which was confirmed experimentally. Successful computer modeling of complex chemical dynamics within cells and their chemical perturbation will enhance our ability to identify new antiinflammatory compounds.